Reaction: UDP-2-N,3-O-bis[(3R)-3-hydroxytetradecanoyl]-alpha-D-glucosamine (MNXM722355) [side 1] = UDP-2-N,3-O-bis[(3R)-3-hydroxytetradecanoyl]-alpha-D-glucosamine (MNXM722355) [side 2]
Mass and charge balanced. Transport between compartments.
Compounds:
- UDP-2-N,3-O-bis[(3R)-3-hydroxytetradecanoyl]-alpha-D-glucosamine (MNXM722355; chebi:78847), C43H75N3O20P2, charge -2, SMILES CCCCCCCCCCC[C@@H](O)CC(=O)N[C@H]1[C@@H](OP(=O)([O-])OP(=O)([O-])OC[C@H]2O[C@@H](N3C=CC(=O)NC3=O)[C@H](O)[C@@H]2O)O[C@H](CO)[C@@H](O)[C@@H]1OC(=O)C[C@H](O)CCCCCCCCCCC

The same reaction in each source database:
- ModelSEED: UDP-2,3-bis(3-hydroxytetradecanoyl)glucosamine [outside] = UDP-2,3-bis(3-hydroxytetradecanoyl)glucosamine [inside]
- ModelSEED: UDP-2,3-bis(3-hydroxytetradecanoyl)glucosamine [inside] = UDP-2,3-bis(3-hydroxytetradecanoyl)glucosamine [outside]

Names: TRANS-RXNBWI-115630.ce.maizeexp.OH-MYRISTOYL_OH-MYRISTOYL; TRANS-RXNBWI-115630.cg.maizeexp.OH-MYRISTOYL_OH-MYRISTOYL

Source identifiers: ModelSEED rxn29907, ModelSEED rxn38778
MetaNetX MNXR179088
